EC 1.1.1.336: UDP-N-acetyl-D-mannosamine dehydrogenase

Reaction catalysed:
- UDP-N-acetyl-alpha-D-mannosamine + 2 NAD(+) + H2O = UDP-N-acetyl-alpha-D-mannosaminouronate + 2 NADH + 3 H(+)
Other names: UDP-ManNAc 6-dehydrogenase
Comments:
- Part of the pathway for acetamido sugar biosynthesis in bacteria and archaea.
- The enzyme has no activity with NADP(+).
- Formerly EC 1.1.1.n3.
Class: Oxidoreductases (EC 1.-.-.-) > Acting on the CH-OH group of donors (EC 1.1.-.-) > With NAD(+) or NADP(+) as acceptor (EC 1.1.1.-)
Rhea reactions: UDP-N-acetyl-alpha-D-mannosamine + 2 NAD(+) + H2O = UDP-N-acetyl-alpha-D-mannosaminouronate + 2 NADH + 3 H(+) (RHEA:25780)
Pathways recorded on its proteins:
- Bacterial outer membrane biogenesis; enterobacterial common antigen biosynthesis (6)
- Capsule biogenesis; capsule polysaccharide biosynthesis (1)

Swiss-Prot proteins (14 in 14 organisms):
- Campylobacter jejuni: HS11.16 (A0A0U3AB61)
- Escherichia coli (strain K12): wecC (P27829)
- Escherichia coli O157:H7: wecC (P67066)
- Methanocaldococcus jannaschii (strain ATCC 43067 / DSM 2661 / JAL-1 / JCM 10045 / NBRC 100440) (Methanococcus jannaschii): wecC (Q57871)
- Methanococcus aeolicus (strain ATCC BAA-1280 / DSM 17508 / OCM 812 / Nankai-3): wecC (A6UU98)
- Methanococcus maripaludis (strain C5 / ATCC BAA-1333): wecC (A4FY94)
- Methanococcus maripaludis (strain C7 / ATCC BAA-1331): wecC (A6VK13)
- Methanococcus maripaludis (strain DSM 14266 / JCM 13030 / NBRC 101832 / S2 / LL): wecC (Q6LZC3)
- Methanococcus vannielii (strain ATCC 35089 / DSM 1224 / JCM 13029 / OCM 148 / SB): wecC (A6USK4)
- Pyrococcus horikoshii (strain ATCC 700860 / DSM 12428 / JCM 9974 / NBRC 100139 / OT-3): PH1618 (O59284)
- Salmonella typhi: wecC (Q8Z389)
- Salmonella typhimurium (strain LT2 / SGSC1412 / ATCC 700720): wecC (Q9L6R4)
- Shigella flexneri: wecC (P67067)
- Yersinia pestis: wecC (Q8ZAE4)
